Text mining of the figure suggests these Mus musculus genes: smc, Vegfa, Hif1a, Smad3

Caption: Schematic of TGF-β/Smad3-initiated inhibition of SMC apoptosis through a VEGF pathway. TGF-β activates the TGF-β receptor that in turn activates Smad3. Phospho-Smad3 translocates into the nucleus, and by interacting with HIF-1α upregulates the gene expression of VEGF-A. Secreted VEGF-A binds to its receptor, FLT-1, and activates the VEGF-FLT-1 pathway, thus inhibiting SMC apoptosis
Paper: TGF-β/Smad3 inhibit vascular smooth muscle cell apoptosis through an autocrine signaling mechanism involving VEGF-A. X Shi, et al. Cell Death Dis. 2014 Jul;5(7):e1317. PMC4123076, F7
Pathway figure: TGFB/Smad3-initiated inhibition of SMC apoptosis through a VEGF pathway
